Text mining of the figure suggests these Homo sapiens genes: NRG1, POT1, VPS4B, FERMT2, RFTN1, FERMT3, ATP8A2, WDTC1

Caption: Feedback loop between peroxisome and mitochondria is shown in red. Fatty acids (FA) uptake and its β-oxidation produce NADH equivalents and acetyl-CoA. However, the peroxisome membrane is impermeable to large hydrophilic solutes, including NAD+, NADH, NADP+, and NADPH, as well as ATP and acylated or unacylated coenzyme A (CoA) (). Consequently, NADH-shuttling proteins, working together in the peroxisomes, cytosol, and mitochondria, deliver NADH to mitochondria to feed oxidative phosphorylation (OXPHOS; ). Acetyl-CoA produced in peroxisomes is delivered to mitochondria via acetyl-carnitine produced in peroxisomes, and mitochondria use the TCA cycle and OXPHOS for full oxidation to CO2 and H2O (). The SNF1/AMP-activated protein kinase (AMPK) complex, which is sensitive to the cellular AMP:ATP ratio, maintains the balance between ATP production and consumption (; ; ). Glucose deprivation, which reduces ATP production, activates Snf1 (by phosphorylation) via the action of the Sak1 kinase, and in P. pastoris, the nuclear translocation of the SNF1–Gal83 complex requires OXPHOS and ATP production. Peroxisome-associated proteins, such as the division protein, Pex11, and the matrix proteins, Pot1 and Aox1, are regulated negatively by transcriptional repressors, that compete with transcriptional activators, such as Mit1 and Mxr1 (equivalent to ScAdr1). Snf1 activation in the cytosol and SNF1–Gal83 entry into the nucleus removes, by phosphorylation of the appropriate proteins, the repression of expression of the peroxisome-associated proteins, while also activating the transcriptional activators. This simultaneous action of SNF1–Gal83 turns on the biogenesis of peroxisome-associated proteins, peroxisome proliferation, as well as division. In the ΔnugM, Δndufa9, Δgal83, Δpot1, Δaox1 Δaox2, and Δpex5 mutants of P. pastoris, or in the presence of 2,4-dinitrophenol (DNP), peroxisome proliferation, division, and the biogenesis of certain peroxisome-associated proteins in compromised. FA, fatty acids; PO, peroxisome; P, phosphorylation.
Paper: OXPHOS deficiencies affect peroxisome proliferation by downregulating genes controlled by the SNF1 signaling pathway. Jean-Claude Farre, et al. eLife. 2022;11:e75143. PMC9094750, F10
Pathway figure: Interorganellar communication and signaling pathways in peroxisome proliferation, division, and matrix protein biogenesis
